Organism: Bos taurus
Type: enzyme
General function: Involved in sugar binding
Specific function: Receptor that mediates the recognition, internalization and degradation of oxidatively modified low density lipoprotein (oxLDL) by vascular endothelial cells. OxLDL is a marker of atherosclerosis that induces vascular endothelial cell activation and dysfunction, resulting in pro-inflammatory responses, pro-oxidative conditions and apoptosis. Its association with oxLDL induces the activation of NF-kappa-B through an increased production of intracellular reactive oxygen and a variety of pro-atherogenic cellular responses including a reduction of nitric oxide (NO) release, monocyte adhesion and apoptosis. In addition to binding oxLDL, it acts as a receptor for the HSP70 protein involved in antigen cross-presentation to naive T-cells in dendritic cells, thereby participating in cell-mediated antigen cross-presentation. Also involved in inflammatory process, by acting as a leukocyte-adhesion molecule at the vascular interface in endotoxin-induced inflammation. Also acts as a receptor for advanced glycation end (AGE) products, activated platelets, monocytes, apoptotic cells and both Gram-negative and Gram-positive bacteria.

Associated metabolites
Sucrose

Protein: Oxidized low-density lipoprotein receptor 1 (gene OLR1, UniProt P79391, BMDBP02035)